Increased adipocyte numbers
Key event 2128, AOP-Wiki

Level of organisation: Cellular
Upstream events: Estrogen receptor alpha inactivation
Downstream events: Increased fat mass

Part of:
- ERa inactivation alters AT expansion and functions and leads to insulin resistance and metabolically unhealthy obesity (AOP 493, as key event)